Category: ly6 plaur
Organism: Homo sapiens
Source: OmniPath, functional category of intercellular communication
Parent category: receptor regulator

Members (12):
CD177, CD59, LY6E, LY6G6F, LY6H, LYNX1, LYPD1, LYPD6, LYPD6B, PATE4, PSCA, SLURP2